Regulation of Pgc1a expression by a Gsk3b-Tfeb signaling axis in skeletal muscle
Organism: Mus musculus. WikiPathways WP4763.
Classified as: peroxisome proliferator-activated receptor signaling pathway; skeletal muscle fiber

In (skeletal) muscle cells, PGC-1 signaling controls mitochondrial biogenesis and oxidative substrate metabolism. PGC-1 signaling disturbance in skeletal muscle is linked to several chronic diseases. This pathway depicts the mechanism in which inhibition of GSK-3β increases Pgc-1α abundance, through dephosphorylation of Tfeb Theeuwes et al, 2019. This reaction allows Tfeb to translocate to the nucleus, where it stimulates the transcription of the PPARGC1A gene to the Pgc-1α protein. Phosphorylation of Tfeb leads to binding with members of the 14-3-3 protein family, which disables transport into the nucleus. If the dephosphorylation of Tfeb through Gsk-3β is a direct or indirect reaction is as of yet unknown.

How the pathway is wired (the order is not curated; it follows the arrows of the diagram):
1. CHIR99021 [skeletal muscle cell] inhibits Gsk-3β (Gsk3b) [skeletal muscle cell] (PMID 12606497)
2. PPARGC1A promotor [nucleus] -> Pgc-1α (Ppargc1a) [nucleus] (transcription/translation) (stimulated by Tfeb [nucleus]; PMID 31738957)
3. Pgc-1α (Ppargc1a) [nucleus] stimulates [Mitochondrial biogenesis] [skeletal muscle cell] ("PGC-1α is the master regulator of mitochondrial biogenesis" SOURCE: [https://en.wikipedia.org/wiki/PPARGC1A])
4. Tfeb [skeletal muscle cell] -- Tfeb [nucleus] (PMID 25561726)
5. Tfeb [skeletal muscle cell] modifies Tfeb {P} [skeletal muscle cell] (stimulated by Gsk-3β (Gsk3b) [skeletal muscle cell]; PMID 31738957, 27617930)
6. Tfeb {P} [skeletal muscle cell] modifies Tfeb [skeletal muscle cell]
7. Tfeb {P} [skeletal muscle cell] binds 14-3-3 protein family:Tfeb {P} complex (PMID 25561726, 30653408)

Members (3): Gsk3b, Tfeb, Ppargc1a

Compounds: CHIR99021 (PubChem-compound 9956119)

Linked pathways: Mitochondrial biogenesis
Diagram labels: Interaction Legend:; Translocation; Nucleus; Inhibition; Skeletal muscle cell; Direct or Indirect mechanism; Direct Stimulation; (In)Direct Stimulation; Transcription/ Translation
Notes on components:
- Gsk-3β (Gsk3b): AKA glycogen synthase kinase (GSK)-3β (Human Uniprot: P49841)
- Tfeb {P}: transcription factor EB (TFEB)
- Tfeb: transcription factor EB (TFEB)
- PPARGC1A promotor: (Human Entrez Gene: 10891)
- Pgc-1α (Ppargc1a): (Human Uniprot: Q9UBK2)
- Tfeb: transcription factor EB (TFEB) (Human Uniprot: P19484)
Literature for components:
- PPARGC1A promotor: PMID 31738957
References:
- Ring DB et al. (2003) Selective glycogen synthase kinase 3 inhibitors potentiate insulin activation of glucose transport and utilization in vitro and in vivo. Diabetes. PMID 12606497
- Theeuwes WF et al. (2019) Regulation of PGC-1α expression by a GSK-3β-TFEB signaling axis in skeletal muscle. Biochim Biophys Acta Mol Cell Res. PMID 31738957
- Li Y et al. (2016) Protein kinase C controls lysosome biogenesis independently of mTORC1. Nat Cell Biol. PMID 27617930
- Xu Y et al. (2019) YWHA/14-3-3 proteins recognize phosphorylated TFEB by a noncanonical mode for controlling TFEB cytoplasmic localization. Autophagy. PMID 30653408
- Marchand B et al. (2015) Glycogen synthase kinase-3 (GSK3) inhibition induces prosurvival autophagic signals in human pancreatic cancer cells. J Biol Chem. PMID 25561726